MNXR121194: reaction in the MetaNetX namespace

Reaction: 4 a reduced ferredoxin [iron-sulfur] cluster (MNXM169) + 4 H(+) (MNXM1) + nocardicin C (MNXM64823) + 2 O2 (MNXM735438) = 4 an oxidized ferredoxin [iron-sulfur] cluster (MNXM178) + Nocardicin B (MNXM736792) + 3 H2O (WATER)
Mass and charge balanced.
Compounds:
- a reduced ferredoxin [iron-sulfur] cluster (MNXM169; metacycM:Reduced-ferredoxins), Fe2S2*8, charge 1, SMILES [*][*][Fe+2]1([*][*])[S-2][Fe+3]([*][*])([*][*])[S-2]1
- H(+) (MNXM1; mnx:PROTON), H, charge 1, SMILES [H+]
- nocardicin C (MNXM64823; chebi:131948), C23H26N4O8, charge 0, SMILES [NH3+][C@@H](C(=O)N[C@H]1CN([C@@H](C(=O)[O-])C2=CC=C(O)C=C2)C1=O)C1=CC=C(OCC[C@@H]([NH3+])C(=O)[O-])C=C1
- O2 (MNXM735438; chebi:15379), O2, charge 0, SMILES O=O
- an oxidized ferredoxin [iron-sulfur] cluster (MNXM178; metacycM:Oxidized-ferredoxins), Fe2S2*8, charge 2, SMILES [*][*][Fe+3]1([*][*])[S-2][Fe+3]([*][*])([*][*])[S-2]1
- Nocardicin B (MNXM736792; chebi:81020), C23H24N4O9, charge 0, SMILES N[C@H](CCOC1=CC=C(/C(=N\O)C(=O)N[C@H]2CN([C@@H](C(=O)O)C3=CC=C(O)C=C3)C2=O)C=C1)C(=O)O
- H2O (WATER; mnx:WATER), H2O, charge 0, SMILES [H]O[H]
EC numbers: 1.14.15.M5

The same reaction in each source database:
- MetaCyc RXN-17838: nocardicin C + 2 dioxygen + 4 a reduced ferredoxin [iron-sulfur] cluster + 3 H+ => nocardicin A + 3 H2O + 4 an oxidized ferredoxin [iron-sulfur] cluster
